Levels of crosstalk between the HIF and the NFKB pathways
Hypoxia and Inflammation in Cancer, Focus on HIF and NF-κB. Laura D’Ignazio, et al. Biomedicines. 2017 Jun;5(2):21. PMC5489807, F3

Levels of crosstalk between the HIF and the NF-κB pathways. (A) NF-κB control over the HIF pathway; (B) Reported points of interaction and control of the HIF pathway over the NF-κB signalling cascade. Red T-bars indicate inhibition points, whereas arrows with dashed lines indicate regulation events that have not been proved in an in vivo system yet. Question marks are used to highlight the unanswered questions into the HIF regulation of the NF-κB pathway.

Text mining of the figure suggests these Homo sapiens genes: OTUB1, XIAP, RELA, KDM2A
Text mining of the figure suggests these Mus musculus genes: Otub1, Xiap, Hif1a, Rela, Kdm2a
